Pathway figure: BMP signalling pathways in the intestinal crypt and potential therapeutic targets
Paper: Pathways regulating intestinal stem cells and potential therapeutic targets for radiation enteropathy. Si-Min Chen, et al. Mol Biomed. 2024 Dec;5(NA). PMC11467144, F3

Caption: BMP signalling pathways in the intestinal crypt and potential therapeutic targets. BMP signaling pathway induces the dimerization of BMP type I and type II receptors (BMPR1 and BMPRII), resulting in the phosphorylation and subsequent dimerization of receptor-regulated mothers against decapentaplegic homologues (rSMADs). These rSMADs then form heterotrimeric complexes with common SMADs (cSMAD or SMAD4) and translocate to the nucleus. Within the nucleus, this complex regulates the expression of target genes. The potential targets and their mechanisms of action have been marked with pink boxes
